Modes of signaling in Hh pathway-dependent cancer
Hedgehog Signaling in the Maintenance of Cancer Stem Cells. Catherine R. Cochrane, et al. Cancers (Basel). 2015 Sep;7(3):1554-1585. PMC4586784, F2

Modes of signaling in Hh pathway-dependent cancer. (A) Type I: ligand-independent, tumour cell-intrinsic signaling tumours exhibit mutations in the Hh pathway components that promote cell-intrinsic growth and survival. Loss of function mutations in Ptch1 (red cross), activating mutations of Smo and GliA amplifications (yellow stars), are common in these tumours. (B) Type II: ligand-dependent, autocrine stimulation is characterized by the response to the Hh ligand that is self-secreted. (C) Type III: ligand-dependent, paracrine signaling is defined by the secretion of the Hh ligand from the tumour cells that acts on adjacent stroma, in turn creating a favourable microenvironment for tumour growth. (D) In contrast, in Type IIIb ligand-dependent, reverse paracrine signaling, the Hh ligand is secreted by the adjacent stroma and acts on the tumour cells.

Text mining of the figure suggests these Homo sapiens genes: SMO, PTCH1, GLI1, HHIP
